RNF135 (Homo sapiens): relations recorded in Comparative Toxicogenomics Database
Pathway Commons computed the links between genes from records about chemicals. Many just mean that two genes share a chemical or a treatment in the cited papers.

RNF135 has its expression controlled by NOG [PMID 27188386].
RNF135 is affected by 17beta-estradiol [PMID 22217510]; N(alpha)-methyl-L-tryptophan [PMID 31054353]; all-trans-retinoic acid [PMID 21934132]; aristolochic acid A [PMID 33212167]; benzo[a]pyrene [PMID 27901495]; bisphenol A [PMID 22576693, 28505145]; cadmium atom [PMID 24376830]; caffeine [PMID 35688186]; cisplatin [PMID 27392435, 27594783]; cyclosporin A [PMID 27989131]; dorsomorphin [PMID 27188386]; doxorubicin [PMID 29803840]; lead(0) [PMID 19921347]; norethisterone acetate [PMID 22217510]; phenylmercury acetate [PMID 26272509, 27188386]; trichostatin A [PMID 28542535]; valproic acid [PMID 25979313].